Micitide 982 biosynthetic gene cluster from Micromonospora citrea strain DSM 43903 (MIBiG BGC0003008)

Organism: Micromonospora citrea strain DSM 43903 (NCBI taxon 47855)
Biosynthetic class: ribosomal, RiPP (RiPP type Biarylitide; precursor peptide mciA, core ALAGAYPWH; other crosslink between residues 6 and 8)
Locus: FMHZ01000002, positions 362314-362903. Evidence linking the locus to the compound: In vitro expression [doi:10.1002/anie.202311533]
Annotation: completeness complete, quality high, entry retired (validation failed).

Compounds
- Micitide 982: C48H62N12O11, 983.0920 Da; class Macrocyclic; SMILES [H][C@@](C)(N)C(=O)N[C@@]([H])(CC(C)C)C(=O)N[C@@]([H])(C)C(=O)NCC(=O)N[C@@]([H])(C)C(=O)N[C@@]1([H])Cc2ccc(O)c(c2)C2=CC3=C(NC=C3C[C@]([H])(NC(=O)[C@]3([H])CCCN3C1=O)C(=O)N[C@@]([H])(CC1=CN=CN1)C(O)=O)C=C2; structure evidence: NMR [doi:10.1002/anie.202311533]

Annotated genes
- mciA: precursor

References: doi:10.1002/anie.202311533